Rrs1 (MGI:MGI:1929721)
Organism: Mus musculus
Type: Gene Ontology causal activity model

Annotated activities:
- Rrs1 acts causally upstream of or within hematopoietic progenitor cell differentiation [mutant phenotype: PMID 24029230]